Pathway figure: II S and TOR-signaling pathway in Drosophila
Paper: The regulation of organ size in Drosophila. Alexander W Shingleton. Organogenesis. 2010 Apr-Jun;6(2):76-87. PMC2901811, F4
Text mining of the figure suggests these Drosophila melanogaster genes: sNPF, Akh, Pdk1, Akt, chico, Pten, Tsc1, Rheb, tor, mTor, S6k

Caption: The II S and TOR-signaling pathway in Drosophila. The II S pathway is shown in cyan, the TOR-signaling pathway is shown in magenta, and the AMPK signaling pathway is shown in green. Variation in nutrition influences the release of dILPs, possibly by the action of sNPFs and AKH. dILPs bind to Inr which initiates a signal transduction cascade involving the phosphorylation of multiple intermediate proteins. Downstream growth affectors include dFOXO, which is deactivated by II S via phosphorylation by AKT, and S6K, which is activated by II S via PDK1. S6K is also a target of TOR, which also restricts the effects of dFOXO by inhibiting one of dFOXO’s transcriptional targets, 4EBP. TOR is also regulated indirectly by II S via the action of AKT on TSC1/2. TOR also responds to amino acids, by an unkown mehchanism, and glucose, via the AMPK pathway. Both FOXO and TOR regulate the activity of multiple growth inhibitors and promoters, respectively. Data from references 37, 43 and 50. Dotted lines are putative relationships.
